One subsystem of Published model T_Maritima, a genome-scale metabolic model of Thermotoga maritima MSB8: 3 reactions and 4 genes.
The model file names no subsystems; reactions are grouped by the subsystem or pathway that their identifiers have in BiGG, VMH, KEGG or MetaCyc, so a group may be only a fragment of its pathway.

reaction | equation | compartment | EC | gene rule | PMID
acetyl-CoA carboxylase | Acetyl-CoA + ATP + Bicarbonate => ADP + H+ + Malonyl-CoA + Phosphate | cytoplasm | 6.4.1.2 | TM_0716 and TM_0717 | -
Malonyl-CoA-ACP transacylase | acyl carrier protein + Malonyl-CoA <=> CoA + Malonyl-[acyl-carrier protein] | cytoplasm | 2.3.1.-, 2.3.1.0, 2.3.1.39 | TM_0798 | -
beta-ketoacyl-ACP synthase | Acetyl-ACP + H+ + Malonyl-[acyl-carrier protein] => acyl carrier protein + Acetoacetyl-ACP + CO2 | cytoplasm | 2.3.1.-, 2.3.1.179, 2.3.1.180 | TM_0802 | -

Genes: TM_0716, TM_0717, TM_0802, TM_0798

Subsystem: Membrane Lipid Metabolism